SDK1 (Homo sapiens): relations recorded in Comparative Toxicogenomics Database
Pathway Commons computed the links between genes from records about chemicals. Many just mean that two genes share a chemical or a treatment in the cited papers.

SDK1 has its expression controlled by NOG [PMID 27188386].
SDK1 has its state changed by CXCL8 [PMID 25435355, 28238931]; HSPA1A [PMID 25435355, 31730894].
SDK1 is affected by 2,3,7,8-tetrachlorodibenzodioxine [PMID 20106945]; 4,4'-sulfonyldiphenol [PMID 31601247]; Aflatoxin B2 alpha [PMID 30157460]; Arsenic [PMID 25304211]; CGP 52608 [PMID 28238834]; Lasiocarpine [PMID 32234424, 35690182]; N-Nitrosopyrrolidine [PMID 32234424, 35690182]; O-methyleugenol [PMID 32234424, 35690182]; Resveratrol [PMID 23557933]; aflatoxin B1 [PMID 22100608, 30157460, 32234424, 35690182]; all-trans-retinoic acid [PMID 23724009]; aristolochic acid A [PMID 33212167]; benzo[a]pyrene [PMID 21871943, 22228805, 25435355, 27901495, 30157460, 32234424 and 1 more]; benzo[e]pyrene [PMID 30157460]; bisphenol A [PMID 31601247]; calcitriol [PMID 21592394]; cisplatin [PMID 27392435]; dorsomorphin [PMID 27188386]; fulvestrant [PMID 31601247]; methapyrilene [PMID 30157460]; nickel atom [PMID 25583101]; paracetamol [PMID 29067470]; phenylmercury acetate [PMID 27188386]; testosterone [PMID 21592394, 33359661]; valproic acid [PMID 19101580, 23179753, 24383497, 25979313, 26272509, 27188386 and 1 more].
SDK1 is in a complex with RORA.